Organism: Arabidopsis thaliana (Mouse-ear cress)

Sub-pathway: (S)-3-hydroxy-3-methylglutaryl-CoA from 3-isovaleryl-CoA
Step 1 of 3: Isovaleryl-CoA dehydrogenase, mitochondrial, gene IVD (At3g45300), UniProt Q9SWG0, EC 1.3.8.4
  3-methylbutanoyl-CoA + oxidized [electron-transfer flavoprotein] + H(+) = 3-methylbut-2-enoyl-CoA + reduced [electron-transfer flavoprotein] [RHEA:12276] PMID:11231285
  Cofactors: FAD
  Location: Mitochondrion
Step 2 of 3: Methylcrotonoyl-CoA carboxylase subunit alpha, mitochondrial, gene MCCA (At1g03090), UniProt Q42523, EC 6.4.1.4
  3-methylbut-2-enoyl-CoA + hydrogencarbonate + ATP = 3-methyl-(2E)-glutaconyl-CoA + ADP + phosphate + H(+) [RHEA:13589]
  Cofactors: biotin, Mn(2+)
  Location: Mitochondrion matrix
Step 2 of 3: Methylcrotonoyl-CoA carboxylase beta chain, mitochondrial, gene MCCB (At4g34030), UniProt Q9LDD8, EC 6.4.1.4
  3-methylbut-2-enoyl-CoA + hydrogencarbonate + ATP = 3-methyl-(2E)-glutaconyl-CoA + ADP + phosphate + H(+) [RHEA:13589]
  Location: Mitochondrion matrix

Sub-pathway: 4-methyl-2-oxopentanoate from L-leucine (aminotransferase route)
Step 1 of 1: Branched-chain-amino-acid aminotransferase 1, mitochondrial, gene BCAT1 (At1g10060), UniProt Q93Y32, EC 2.6.1.42
  L-leucine + 2-oxoglutarate = 4-methyl-2-oxopentanoate + L-glutamate [RHEA:18321]
  L-isoleucine + 2-oxoglutarate = (S)-3-methyl-2-oxopentanoate + L-glutamate [RHEA:24801]
  L-valine + 2-oxoglutarate = 3-methyl-2-oxobutanoate + L-glutamate [RHEA:24813]
  Cofactors: pyridoxal 5'-phosphate
  Location: Mitochondrion

Pathway: L-leucine degradation (amino-acid degradation) in Arabidopsis thaliana (Mouse-ear cress).
